# ITGAV-ITGB3-ADAM15 complex

Organism: Homo sapiens
Source: CORUM
Purification: affinity chromatography technology
Reference: PMID 11882657

ADAM15/alpha(v)beta3 interactions may be important in the adhesion of tumour cells to endothelium (PMID:9914169).

Subunits (3):
- ITGB3 (integrin subunit beta 3): Integrin beta-3
- ITGAV (integrin subunit alpha V): Integrin alpha-V
- ADAM15 (ADAM metallopeptidase domain 15): Disintegrin and metalloproteinase domain-containing protein 15

Synonyms: integrin complex
Functions: protein binding; plasma membrane; cell adhesion; extracellular matrix
